Organism: Blochmanniella floridana

Sub-pathway: precorrin-2 from uroporphyrinogen III
Step 1 of 1: Siroheme synthase, gene cysG (Bfl161), UniProt Q7VQG9, EC 2.1.1.107, 1.3.1.76, 4.99.1.4
  uroporphyrinogen III + 2 S-adenosyl-L-methionine = precorrin-2 + 2 S-adenosyl-L-homocysteine + H(+) [RHEA:32459]
  precorrin-2 + NAD(+) = sirohydrochlorin + NADH + 2 H(+) [RHEA:15613]
  siroheme + 2 H(+) = sirohydrochlorin + Fe(2+) [RHEA:24360]
  Function: Multifunctional enzyme that catalyzes the SAM-dependent methylations of uroporphyrinogen III at position C-2 and C-7 to form precorrin-2 via precorrin-1. Then it catalyzes the NAD-dependent ring dehydrogenation of precorrin-2 to yield sirohydrochlorin. Finally, it catalyzes the ferrochelation of sirohydrochlorin to yield siroheme.
  Evidence for the pathway: by sequence model

Sub-pathway: sirohydrochlorin from precorrin-2
Step 1 of 1: Siroheme synthase, gene cysG (Bfl161), UniProt Q7VQG9, EC 2.1.1.107, 1.3.1.76, 4.99.1.4
  uroporphyrinogen III + 2 S-adenosyl-L-methionine = precorrin-2 + 2 S-adenosyl-L-homocysteine + H(+) [RHEA:32459]
  precorrin-2 + NAD(+) = sirohydrochlorin + NADH + 2 H(+) [RHEA:15613]
  siroheme + 2 H(+) = sirohydrochlorin + Fe(2+) [RHEA:24360]
  Function: Multifunctional enzyme that catalyzes the SAM-dependent methylations of uroporphyrinogen III at position C-2 and C-7 to form precorrin-2 via precorrin-1. Then it catalyzes the NAD-dependent ring dehydrogenation of precorrin-2 to yield sirohydrochlorin. Finally, it catalyzes the ferrochelation of sirohydrochlorin to yield siroheme.
  Evidence for the pathway: by sequence model

Pathway: adenosylcobalamin biosynthesis (cofactor biosynthesis) in Blochmanniella floridana.
